N-terminal N(alpha)-acetyl-L-methionyl-L-aspartyl-[protein] + H2O = N-terminal L-aspartyl-[protein] + N-acetyl-L-methionine
Rhea reaction RHEA:74571

Participants:
- N-terminal N(alpha)-acetyl-L-methionyl-L-aspartyl-[protein]: GENERIC:12693; reactive part N-terminal N(alpha)-acetyl-L-methionyl-L-aspartate residue (CHEBI:133063)
- H2O [water]: CHEBI:15377; formula H2O, charge 0; SMILES O
- N-terminal L-aspartyl-[protein]: GENERIC:12669; reactive part L-aspartyl group (CHEBI:64720)
- N-acetyl-L-methionine [N-acetyl-L-methionine(1−)]: CHEBI:71670; formula C7H12NO3S, charge -1; SMILES CSCC[C@H](NC(C)=O)C(=O)[O-]
Reaction SMILES (left to right): *C(=O)[C@H](CC(=O)[O-])NC(=O)[C@H](CCSC)NC(C)=O.[H]O[H]>>*C(=O)[C@@H]([NH3+])CC(=O)[O-].CSCC[C@H](NC(C)=O)C(=O)[O-]
Status: approved, chemically balanced.

Enzymes curated in Swiss-Prot (5 proteins, 5 organisms):
- Homo sapiens (Human): ACTMAP, Actin maturation protease (Q5BKX5; physiological direction left-to-right; experimental; PMID:36173861)
- Mus musculus (Mouse): Actmap, Actin maturation protease (J3QPC3; physiological direction left-to-right; experimental; PMID:36173861)
- Bos taurus (Bovine): ACTMAP, Actin maturation protease (A6QQD2; physiological direction left-to-right; by similarity)
- Danio rerio (Zebrafish) (Brachydanio rerio): actmap, Actin maturation protease (B0V3H4; physiological direction left-to-right; by similarity)
- Xenopus tropicalis (Western clawed frog) (Silurana tropicalis): actmap, Actin maturation protease (B0BM95; physiological direction left-to-right; by similarity)

Literature: PMID:36173861
